MNXR99793: reaction in the MetaNetX namespace

Reaction: 3 UDP (MNXM1102128) + L3n3l4n4m2masn (MNXM164882) = 3 UDP-alpha-D-galactose (MNXM1104754) + N3l4n4m2masn (MNXM164991)
Not balanced or not checked.

The same reaction in each source database:
- BiGG G14N21g: 3 H+ + 3 UDP C9H11N2O12P2 + L3n3l4n4m2masn[g] = 3 UDPgalactose + N3l4n4m2masn[g]
